Dsg1c (MGI:MGI:2664358)
Organism: Mus musculus
Type: Gene Ontology causal activity model

Other statements:
- Dsg1c (located in desmosome) [PMID 14673151]